A) Pathogen recognition receptors RIG-I and TLR3 detect HCV ds RNA and activate via their adaptor molecules IPS-1 and TRIF
Regulation of host innate immunity by hepatitis C virus: crosstalk between hepatocyte and NK/DC. Sung-Jae Park, et al. Rev Infect. ;1(3):151-157. PMC3969740, F2

A) Pathogen recognition receptors RIG-I and TLR3 detect HCV ds RNA and activate via their adaptor molecules IPS-1 and TRIF. These signaling cascades result in transcription of INF-β gene in synergy with NF-κβ. Secreted INF-β activate JAK/STAT pathway by binding INF common receptor. As a result, INF-stimulated genes are induced. B) HCV attenuates innate immune responses at the multiple levels. NS3/4A protease inhibits RIG-I and TLR3 downstream pathway via blocking their adaptor molecules, IPS-1 and TRIF. HCV proteins NS5A and Core inhibit INF-stimulated gene expression by interfering with JAK/STAT pathway. HCV proteins E2 and NS5A inhibit PKR activation.

Text mining of the figure suggests these Homo sapiens genes: TLR3, IRF9, IRF3, IRF7, EIF2A, STAT2
Text mining of the figure suggests these Mus musculus genes: Tlr3, Irf9, Irf3, Irf7, Eif2a, Stat2
